La Crosse encephalitis
KEGG disease H01537
Also called: California encephalitis
Category: Viral infectious disease

La Crosse encephalitis is an infection of the central nervous system caused by La Crosse virus (LACV), a phlebovirus in the order Bunyavirales of -ssRNA viruses, and transmitted by Aedes mosquitoes. LACV belongs to the serogroup of California encephalitis virus, which was first isolated in 1943 in California.

## Pathogens
* La Crosse virus

## Parent group
* Mosquito-borne viral encephalitis

## Classification
* Human diseases in ICD-11 classification > 01 Certain infectious or parasitic diseases > Viral infections of the central nervous system > 1C8D  La Crosse encephalitis
* Genome-based classification of infectious diseases > Viral infections > Infections caused by -ssRNA viruses

## Cross-references
* ICD-11: 1C8D
* ICD-10: A83.5
* MeSH: D004670

## References
* Eldridge BF et al. The first reported case of California encephalitis in more than 50 years. Emerg Infect Dis 7:451-2 (2001) doi:10.3201/eid0703.010316
* Balfour HH Jr et al. California arbovirus (La Crosse) infections. III. Epidemiology of California encephalitis in Minnesota. J Infect Dis 133:293-301 (1976) PMID:3613
* Teleron AL et al. La Crosse Encephalitis: An Adult Case Series. Am J Med 129:881-4 (2016) doi:10.1016/j.amjmed.2016.03.021
